mir-101
Signalling relations curated in SPIKE. Organism: Homo sapiens.

- Family with members: MIR101-1, MIR101-2
- Downstream: mir-101 inhibits (-) EZH2 [Varambally 2008, PMID 19008416]
- Downstream: mir-101 inhibits (-) MCL1 [Su 2009, PMID 19155302]
- Downstream: mir-101 inhibits (-) ATXN1 [Lee 2008, PMID 18758459]